Organism: Cyanidium caldarium (Red alga)

Sub-pathway: L-isoleucine from 2-oxobutanoate
Step 1 of 4: Acetolactate synthase large subunit, gene ilvB, UniProt O19929, EC 2.2.1.6
  2 pyruvate + H(+) = (2S)-2-acetolactate + CO2 [RHEA:25249]
  Cofactors: Mg(2+), thiamine diphosphate
  Location: Plastid, chloroplast
Step 1 of 4: Acetolactate synthase small subunit, gene ilvH, UniProt Q9TLY1, EC 2.2.1.6
  2 pyruvate + H(+) = (2S)-2-acetolactate + CO2 [RHEA:25249]
  Location: Plastid, chloroplast

Pathway: L-isoleucine biosynthesis (amino-acid biosynthesis) in Cyanidium caldarium (Red alga).
